Text mining of the figure suggests these Homo sapiens genes: IL22, TNF, IL17A, IFNA1, IFNB1, IL6, CCL5, CRMP1, UTRN, DENR, DNM1L, DAPK2, CXCL8, IL1A, IL1B, IL18

Caption: Mitochondrial changes in psoriatic‐like keratinocytes and fibroblasts. Stimulation with IL‐22, TNF‐α, and IL‐17 induces secretion of proinflammatory mediators crucial for psoriasis initiation, propagation and maintenance. Under these conditions, both cell types exhibit increased mitochondrial swelling, cristae elimination increased mitochondrial membrane potential (Δψm), and suppressed mitochondrial electron transport chain (ETC). Also, this condition activates mitochondrial reactive oxygen species (ROS) production and Drp1‐associated mitochondrial fragmentation, contributing to the secretion of IL‐6, IL‐1β, IL‐18, IL‐1α and Elafin. The cytokine induction pathway differs between the two cell types: in keratinocytes, it is mediated by mitochondrial ROS, while in fibroblasts, it is related to Drp1 activity. Also, psoriasis‐like inflammation suppresses glycolysis efficiency in keratinocytes but activates it in fibroblasts. Illustrations were created using BioRender.com
Paper: Psoriasis‐like inflammation induces structural and functional changes in mitochondria. Gabrielė Kulkovienė, et al. FEBS J. 2025 Oct 28;293(4). PMC12914759, F8
Pathway figure: Mitochondrial changes in psoriatic‐like keratinocytes and fibroblasts
